Ubiquinone and other terpenoid-quinone biosynthesis in Ogataea polymorpha
Subsystem of hanpo-GEM, a genome-scale metabolic model of Ogataea polymorpha. It holds 10 reactions and 14 genes.

1. 2-hexaprenyl-6-methoxyphenol monooxygenase, EC 1.14.13.-, 2.1.1.114, 2.1.1.201, 2.1.1.64, 2.7.-.-
   2-hexaprenyl-6-methoxyphenol + oxygen → 2-hexaprenyl-6-methoxy-1,4-benzoquinone + H2O  (mitochondrion)
   Genes: Hanpo2_102882 and Hanpo2_15668 and Hanpo2_97204 and OLD_sce_YLR201C and Hanpo2_15042 and Hanpo2_83748 and Hanpo2_16716
   Evidence: PMID 15792955
   KEGG R04982

2. 2-hexaprenyl-6-methoxy-1,4-benzoquinone methyltransferase, EC 1.14.13.-, 2.1.1.114, 2.1.1.201, 2.1.1.64, 2.7.-.-
   2-hexaprenyl-6-methoxy-1,4-benzoquinone + S-adenosyl-L-methionine → 2-hexaprenyl-6-methoxy-3-methyl-1,4-benzoquinone + H+ + S-adenosyl-L-homocysteine  (mitochondrion)
   Genes: Hanpo2_102882 and Hanpo2_15668 and Hanpo2_97204 and OLD_sce_YLR201C and Hanpo2_15042 and Hanpo2_83748 and Hanpo2_16716
   Evidence: PMID 15792955
   KEGG R04983

3. quinone oxidoreductase, EC 1.14.13.-, 2.1.1.114, 2.1.1.201, 2.1.1.64, 2.7.-.-
   2-hexaprenyl-6-methoxy-3-methyl-1,4-benzoquinone + H+ + NADH + oxygen → 2-hexaprenyl-5-hydroxy-6-methoxy-3-methyl-1,4-benzoquinone + H2O + NAD  (mitochondrion)
   Genes: Hanpo2_102882 and Hanpo2_15668 and Hanpo2_97204 and OLD_sce_YLR201C and Hanpo2_15042 and Hanpo2_83748 and Hanpo2_16716

4. hexaprenyldihydroxybenzoate methyltransferase, EC 1.14.13.-, 2.1.1.114, 2.1.1.201, 2.1.1.64, 2.7.-.-
   2-hexaprenyl-5-hydroxy-6-methoxy-3-methyl-1,4-benzoquinone + H+ + S-adenosyl-L-methionine → S-adenosyl-L-homocysteine + ubiquinol-6  (mitochondrion)
   Genes: Hanpo2_102882 and Hanpo2_15668 and Hanpo2_97204 and OLD_sce_YLR201C and Hanpo2_15042 and Hanpo2_83748 and Hanpo2_16716

5. hydroxybenzoate octaprenyltransferase, EC 2.5.1.39
   4-hydroxybenzoate + hexaprenyl diphosphate → 3-hexaprenyl-4-hydroxybenzoic acid + diphosphate  (mitochondrion)
   Genes: Hanpo2_16458
   KEGG R05616

6. S-adenosyl-L-methionine:3-hexaprenyl-4,5-dihydroxylate O-methyltransferase, EC 1.14.13.-, 2.1.1.114, 2.1.1.201, 2.1.1.64, 2.7.-.-
   3-hexaprenyl-4,5-dihydroxybenzoic acid + S-adenosyl-L-methionine → 3-hexaprenyl-4-hydroxy-5-methoxybenzoic acid + H+ + S-adenosyl-L-homocysteine  (mitochondrion)
   Genes: Hanpo2_102882 and Hanpo2_15668 and Hanpo2_97204 and OLD_sce_YLR201C and Hanpo2_15042 and Hanpo2_83748 and Hanpo2_16716
   Evidence: PMID 15792955
   KEGG R04711

7. 2-aminoadipate transaminase, EC 2.6.1.39, 2.6.1.57, 2.6.1.7
   2-oxoadipic acid + L-glutamate ⇌ 2-oxoglutarate + L-2-aminoadipate  (cytoplasm)
   Genes: Hanpo2_100208 or Hanpo2_15646 or Hanpo2_17449 or Hanpo2_81781 or Hanpo2_98096
   Evidence: PMID 10714900, 19342587
   KEGG R01939

8. phenylalanine transaminase, EC 2.6.1.39, 2.6.1.57
   2-oxoglutarate + L-phenylalanine ⇌ keto-phenylpyruvate + L-glutamate  (cytoplasm)
   Genes: Hanpo2_17449 or Hanpo2_98096 or OLD_rhto_RHTO_01136
   Evidence: PMID 9491082, 9491083
   KEGG R00694

9. tyrosine transaminase, EC 2.6.1.39, 2.6.1.57
   3-(4-hydroxyphenyl)pyruvate + L-glutamate ⇌ 2-oxoglutarate + L-tyrosine  (cytoplasm)
   Genes: Hanpo2_17449 or Hanpo2_98096 or OLD_rhto_RHTO_01136
   Evidence: PMID 9491082, 9491083
   KEGG R00734

10. tryptophan transaminase, EC 2.6.1.39, 2.6.1.57
   2-oxoglutarate + L-tryptophan → indole-3-pyruvate + L-glutamate  (cytoplasm)
   Genes: Hanpo2_17449 or Hanpo2_98096 or OLD_rhto_RHTO_01136
   Evidence: PMID 9491082, 9491083
   KEGG R00684